Possible Homo sapiens genes, matched automatically to the figure's text: EGF, HEY, IGF1R

Caption: Activation of the Notch signaling pathway.
Paper: Targeting the Notch signaling pathway in cancer therapeutics. Huajiao Guo, et al. Thorac Cancer. 2014 Nov;5(6):473-486. PMC4704338, Figure 1
Pathway figure: Activation of the Notch signaling pathway
